Organism: Homo sapiens

Complexes listed under this subunit:
HT_SC_Cluster386: SDR42E2, [this subunit], NSDHL, SDR42E1 [Compleat]

Subunit: MCM7